1-Linoleoyl-2-acyl-glycerolipids (cpd36237) in ModelSEED biochemistry

formula C22H36O5R2, charge 0; SMILES *OC[C@@H](COC(=O)CCCCCCC/C=C\C/C=C\CCCCC)OC(*)=O

Synonyms: 1-[(9Z,12Z)-octadec-9,12-dienoyl]-2-acylglycerolipid; 1-[(9Z,12Z)-octadec-9,12-dienoyl]-2-acylglycerolipids; 1-linoleoyl-2-acylglycerolipids; a 1-[(9Z,12Z)-octadecdienoyl]-2-acyl-glycerolipid; a 1-linoleoyl 2-acyl-[glycerolipid]

MetaCyc 1-Linoleoyl-2-acyl-glycerolipids; ChEBI 87010

Formed in:
- O2 + 2 H+ + 2 Reduced-ferredoxins + 1-oleoyl-2-acyl-glycerolipids <=> 2 H2O + 2 Oxidized-ferredoxins + 1-Linoleoyl-2-acyl-glycerolipids (rxn46139, EC 1.14.19.45)
- O2 + 2 H+ + 1-oleoyl-2-acyl-glycerolipids + 2 reduced [2Fe-2S]-[ferredoxin] <=> 2 H2O + 1-Linoleoyl-2-acyl-glycerolipids + 2 oxidized [2Fe-2S]-[ferredoxin] (rxn52345)
Consumed in:
- O2 + 2 H+ + 2 Reduced-ferredoxins + 1-Linoleoyl-2-acyl-glycerolipids <=> 2 H2O + 2 Oxidized-ferredoxins + 1-gamma-linolenoyl-2-acyl-glycerolipids (rxn44488)
- O2 + 2 H+ + 2 Reduced-ferredoxins + 1-Linoleoyl-2-acyl-glycerolipids <=> 2 H2O + 2 Oxidized-ferredoxins + 1-alpha-Linolenoyl-2-acyl-glycerolipids (rxn44897, EC 1.14.19.36)
- O2 + 2 H+ + 1-Linoleoyl-2-acyl-glycerolipids + 2 reduced [2Fe-2S]-[ferredoxin] <=> 2 H2O + 1-gamma-linolenoyl-2-acyl-glycerolipids + 2 oxidized [2Fe-2S]-[ferredoxin] (rxn52346)
- O2 + 2 H+ + 1-Linoleoyl-2-acyl-glycerolipids + 2 reduced [2Fe-2S]-[ferredoxin] <=> 2 H2O + 1-alpha-Linolenoyl-2-acyl-glycerolipids + 2 oxidized [2Fe-2S]-[ferredoxin] (rxn52347)